Reaction: H2O + t-Butoxycarbonyl-Gln-Gly-Arg-7-amino-4-methylcoumarin <-> 7-Amino-4-methylcoumarin + t-Butoxycarbonyl-Gln-Gly-Arg (SABIO-RK)

Porphyromonas gingivalis: gingipain R (EC 3.4.22.37), rgpB (P95493). Source: Sequential autolytic processing activates the zymogen of Arg-gingipain (PMID 12533545).
  - H2O + t-Butoxycarbonyl-Gln-Gly-Arg-7-amino-4-methylcoumarin => 7-Amino-4-methylcoumarin + t-Butoxycarbonyl-Gln-Gly-Arg; rate law Michaelis-Menten; recombinant; pH 7.6, 37 °C; Km(t-Butoxycarbonyl-Gln-Gly-Arg-7-amino-4-methylcoumarin) 2.5e-05 M, kcat/Km(t-Butoxycarbonyl-Gln-Gly-Arg-7-amino-4-methylcoumarin) 1.1e+06 M^-1 s^-1, concentration(t-Butoxycarbonyl-Gln-Gly-Arg-7-amino-4-methylcoumarin) 2.3e-06 to 0.0003 M, kcat 28 s^-1
  - t-Butoxycarbonyl-Gln-Gly-Arg-7-amino-4-methylcoumarin + H2O => t-Butoxycarbonyl-Gln-Gly-Arg + 7-Amino-4-methylcoumarin
  - t-Butoxycarbonyl-Gln-Gly-Arg-7-amino-4-methylcoumarin + H2O => t-Butoxycarbonyl-Gln-Gly-Arg + 7-Amino-4-methylcoumarin; rate law Michaelis-Menten; pH 7.6, 37 °C; kcat 47 s^-1, Km(t-Butoxycarbonyl-Gln-Gly-Arg-7-amino-4-methylcoumarin) 2.2e-05 M, kcat/Km(t-Butoxycarbonyl-Gln-Gly-Arg-7-amino-4-methylcoumarin) 2.1e+06 M^-1 s^-1, concentration(t-Butoxycarbonyl-Gln-Gly-Arg-7-amino-4-methylcoumarin) 2.3e-06 to 0.0003 M